gamma-glutamyl-glutathione
Rattus norvegicus, Comparative Toxicogenomics Database, MeSH C050159

Interactions in context:
- GSTA4 protein binds to and affects the metabolism of gamma-glutamyl-glutathione (PMID 2619714)
- GSTP1 protein binds to and affects the metabolism of gamma-glutamyl-glutathione (PMID 2619714)
